A human signalling or metabolic network element (an asterisk marks a variant)

## Definition
KIT* -> GRB2 -> SOS -> RAS -> RAF -> MEK -> ERK

## Steps
1) KIT* activates GRB2.
2) GRB2 activates SOS (SOS1, SOS2).
3) SOS activates RAS (HRAS, KRAS, NRAS).
4) RAS activates RAF (ARAF, BRAF, RAF1).
5) RAF activates MEK (MAP2K1, MAP2K2).
6) MEK activates ERK (MAPK1, MAPK3).

## Variants
* 3815v1 (KIT*)  KIT kinase domain mutation

## Genes
* KIT; KIT proto-oncogene receptor tyrosine kinase (GeneID 3815)
* GRB2; growth factor receptor bound protein 2 (GeneID 2885)
* SOS1; SOS Ras/Rac guanine nucleotide exchange factor 1 (GeneID 6654)
* SOS2; SOS Ras/Rho guanine nucleotide exchange factor 2 (GeneID 6655)
* HRAS; HRas proto-oncogene, GTPase (GeneID 3265)
* KRAS; KRAS proto-oncogene, GTPase (GeneID 3845)
* NRAS; NRAS proto-oncogene, GTPase (GeneID 4893)
* ARAF; A-Raf proto-oncogene, serine/threonine kinase (GeneID 369)
* BRAF; B-Raf proto-oncogene, serine/threonine kinase (GeneID 673)
* RAF1; Raf-1 proto-oncogene, serine/threonine kinase (GeneID 5894)
* MAP2K1; mitogen-activated protein kinase kinase 1 (GeneID 5604)
* MAP2K2; mitogen-activated protein kinase kinase 2 (GeneID 5605)
* MAPK1; mitogen-activated protein kinase 1 (GeneID 5594)
* MAPK3; mitogen-activated protein kinase 3 (GeneID 5595)

Name of this network: Mutation-activated KIT to RAS-ERK signaling pathway
KEGG network element N00003, Homo sapiens
Type: Variant

## Network maps
* Acute myeloid leukemia (nt06275)
* ERK signaling (cancer) (nt06210)

## Pathways
* Acute myeloid leukemia (hsa05221)

## Diseases
* Acute myeloid leukemia (H00003)

## References
* Liang J et al. The C-kit receptor-mediated signal transduction and tumor-related diseases. Int J Biol Sci 9:435-43 (2013) doi:10.7150/ijbs.6087
* Lennartsson J et al. Normal and oncogenic forms of the receptor tyrosine kinase kit. Stem Cells 23:16-43 (2005) doi:10.1634/stemcells.2004-0117
* Steffen B et al. The molecular pathogenesis of acute myeloid leukemia. Crit Rev Oncol Hematol 56:195-221 (2005) doi:10.1016/j.critrevonc.2004.10.012
* Stirewalt DL et al. Molecular targets in acute myelogenous leukemia. Blood Rev 17:15-23 (2003) doi:10.1016/S0268-960X(02)00057-7
